Receptor: Lkr
Organism: Drosophila melanogaster

Ligands in cell-cell communication lists:
1. Lk (Leucokinin): listed by FlyPhoneDB, FlyPhoneDB2; other; high rank; annotation
2. Galphai (G protein alpha i subunit): listed by FlyPhoneDB2; other; moderate rank; prediction